octoclothepine
Homo sapiens, Comparative Toxicogenomics Database, MeSH C100288

Octoclothepine results in decreased activity of protein:
- KCNH2 (PMID 28551711)
